Type: protein
Organism: Homo sapiens

Curated causal relations that act on it:
- PAF1C (complex: CDC73, CTR9, PAF1, LEO1, RTF1, WDR61) up-regulates the activity of [this protein] by binding.
  Evidence (PMID 20178742; Homo sapiens, HeLa cell): HPAF1C Independently and Cooperatively (with SII) Stimulates Transcription Elongation. Direct Interactions of hPAF1C with Pol II and SII Are Required for Its Intrinsic and Synergistic Effects on Chromatin Transcription.

Regulated entity: TCEA1
Identifier: P23193
Protein name: Transcription elongation factor A protein 1